Bacillus subtilis 168: enzymatic reactions outside pathways, EC 6.2

Source: BsubCyc

Reactions:
- succinate + coenzyme A + ATP <=> succinyl-CoA + ADP + phosphate (EC 6.2.1.5; SUCCCOASYN-RXN)
   enzyme: succinyl-CoA synthetase, encoded by sucC (BSU16090) + sucD (BSU16100)
- oleate + coenzyme A + ATP => oleoyl-CoA + AMP + diphosphate (EC 6.2.1.3; RXN-9644)
   enzyme: long-chain fatty-acid-CoA ligase (degradative), encoded by lcfB (BSU10270)
   enzyme: long chain acyl-CoA ligase (degradative), encoded by lcfA (BSU28560)
- octanoate + ATP + coenzyme A => octanoyl-CoA + AMP + diphosphate (EC 6.2.1.3; R223-RXN)
   enzyme: long-chain fatty-acid-CoA ligase (degradative), encoded by lcfB (BSU10270)
   enzyme: long chain acyl-CoA ligase (degradative), encoded by lcfA (BSU28560)
- linoleate + coenzyme A + ATP => linoleoyl-CoA + diphosphate + AMP (EC 6.2.1.3; RXN-9673)
   enzyme: long-chain fatty-acid-CoA ligase (degradative), encoded by lcfB (BSU10270)
   enzyme: long chain acyl-CoA ligase (degradative), encoded by lcfA (BSU28560)
- palmitate + coenzyme A + ATP => palmitoyl-CoA + diphosphate + AMP (EC 6.2.1.3; RXN-9623)
   enzyme: long-chain fatty-acid-CoA ligase (degradative), encoded by lcfB (BSU10270)
   enzyme: long chain acyl-CoA ligase (degradative), encoded by lcfA (BSU28560)
